Regulatory mechanism of KRT19 expression in HCC
Clinico-Radio-Pathological and Molecular Features of Hepatocellular Carcinomas with Keratin 19 Expression. Hyungjin Rhee, et al. Liver Cancer. 2020 Dec;9(6):663-681. PMC7768132, F3

Regulatory mechanism of KRT19 expression in HCC. Expression of KRT19 is regulated at the transcriptional level by various external signals. HGF secreted from CAF activates the MET-MEK-ERK1/2 pathway and transcriptional factors JUN/FOSL1 and SP1 which upregulate KRT19 transcription. EGF secreted from HCC cells also acts in an autocrine manner to upregulate KRT19 through the EGFR-JNK pathway and unknown TF. Laminins also play an important role in KRT19 regulation. Laminin-332 and laminin-111 upregulate KRT19 through the mTORC complex and the integrin-FAK-SRC pathway, respectively. Epigenetic regulation of KRT19 is also important for KRT19 expression; the dense methylation of the KRT19 promoter decreases the expression of KRT19. HGF, hepatocyte growth factor; CAF, cancer-associated fibroblast; EGF, epidermal growth factor; FAK, focal adhesion kinase; TF, transcription factor; JNK, Jun N-terminal kinase; EGFR, epidermal growth factor receptor; HCC, hepatocellular carcinoma.

Possible Homo sapiens genes, matched automatically to the figure's text: EGF, HGF, PDGFRA, EGFR, UNK, SRC, KRT19, JUN
